The Plant Plasmodesmata (PPD) Family (TC 1.I.2)
===============================================

Transporter Classification Database family. Class 1: Channels/Pores; subclass 1.I: Membrane-bounded Channels. 1 transport systems.

1.I.2.1.1  Recognized or proposed constituents or associated constituents of the plant plasmodesmata. CX32 is a transmembrane protein with 2 TMSs that contains a protein kinase domain (Maule, 2008). Formins 1 (Q9SE97) and 2 (O22824) are believed to regulate the plasmodesmata's permeability by capping, anchoring and stabilizing actin filaments that are localized to it (Diao et al. 2018). Formins are large proteins (~900 to 1,100 aas) with 2 or 3 N-terminal TMSs.
  Example: Plant plasmodesmata of Arabidopsis thaliana. PDLP1; CRR56; CX32 (Q8GXV7) PDLP2; CRR3 (Q6NM73) PDLP3; CRR11 (O22784) PDLP4; CRR39 (Q6E263) PDLP5; CRR2 (Q8GUJ2) PDLP6; CRR12 (Q9ZU94) PDLP7; CRR60 (Q0WPN8) PDLP8; CRR15 (Q6NKQ9) PDCB1; E13L2 (Q9FNQ2) PDCB2; E13L3 (Q9SD84) PDCB3; At1g18650 (Q9FZ86) PDCB4; E13L4 (Q93V72) PDCB5; E13L1 (Q9M2K6) PDCB-related; Carbohydrate-binding X8 domain-containing protein (Q1G3P4) PDCB-related; Carbohydrate-binding X8 domain-containing protein (F4I0Z2) PDCB-related; At2g03505 (Q6NPI4) PDCB-related; Carbohydrate-binding X8 domain-containing protein (Q8L855) PDCB-related; At1g26450 (Q9FZD0) PDCB-related; Putative uncharacterized protein AT4g13600 (Q9T0I0) [Plants]
  Substrates: molecule
  Proteins: PDLP1 (Q8GXV7) - Plasmodesmata-located protein 1 - Arabidopsis thaliana (Mouse-ear cress) - 2 TMS - Secreted; PDLP2 (Q6NM73) - Plasmodesmata-located protein 2 - Arabidopsis thaliana (Mouse-ear cress) - 2 TMS - Secreted; PDLP3 (O22784) - Plasmodesmata-located protein 3 - Arabidopsis thaliana (Mouse-ear cress) - 2 TMS; PDLP4 (Q6E263) - Plasmodesmata-located protein 4 - Arabidopsis thaliana (Mouse-ear cress) - 2 TMS - Secreted; PDLP5 (Q8GUJ2) - Plasmodesmata-located protein 5 - Arabidopsis thaliana (Mouse-ear cress) - 2 TMS - Secreted; PDLP6 (Q9ZU94) - Plasmodesmata-located protein 6 - Arabidopsis thaliana (Mouse-ear cress) - 2 TMS; PDLP7 (Q0WPN8) - Plasmodesmata-located protein 7 - Arabidopsis thaliana (Mouse-ear cress) - 2 TMS; PDLP8 (Q6NKQ9) - Plasmodesmata-located protein 8 - Arabidopsis thaliana (Mouse-ear cress) - 2 TMS - Secreted; PDCB1 (Q9FNQ2) - PLASMODESMATA CALLOSE-BINDING PROTEIN 1 - Arabidopsis thaliana (Mouse-ear cress) - 1 TMS - Cell membrane / Lipid-anchor; PDCB2 (Q9SD84) - PLASMODESMATA CALLOSE-BINDING PROTEIN 2 - Arabidopsis thaliana (Mouse-ear cress) - Cell membrane / Lipid-anchor; PDCB3 (Q9FZ86) - PLASMODESMATA CALLOSE-BINDING PROTEIN 3 - Arabidopsis thaliana (Mouse-ear cress) - 2 TMS; PDCB4 (Q93V72) - PLASMODESMATA CALLOSE-BINDING PROTEIN 4 - Arabidopsis thaliana (Mouse-ear cress) - 1 TMS; PDCB5 (Q9M2K6) - PLASMODESMATA CALLOSE-BINDING PROTEIN 5 - Arabidopsis thaliana (Mouse-ear cress) - 2 TMS - Cell membrane / Lipid-anchor; AT2G30933 (Q1G3P4) - Carbohydrate-binding X8 domain-containing protein - Arabidopsis thaliana (Mouse-ear cress) - 2 TMS; AT1G09460 (F4I0Z2) - Carbohydrate-binding X8 domain-containing protein - Arabidopsis thaliana (Mouse-ear cress) - 1 TMS; AT2G03505 (Q6NPI4) - At2g03505 - Arabidopsis thaliana (Mouse-ear cress) - 2 TMS; AT1G13830 (Q8L855) - Carbohydrate-binding X8 domain-containing protein - Arabidopsis thaliana (Mouse-ear cress) - 2 TMS; At1g26450 (Q9FZD0) - Carbohydrate-binding X8 domain-containing protein - Arabidopsis thaliana (Mouse-ear cress) - 1 TMS; Q9T0I0 - Putative uncharacterized protein AT4g13600 - Arabidopsis thaliana (Mouse-ear cress) - 2 TMS
  Structures: 6GRF, 6GRE
  PMIDs: 9405937, 11910074, 11402176, 16287169, 11130712, 10617197, 14593172, 11130713, 18266921, 10470850, 14517339, 16602701, 11130714, 12093376
  Pfam: PF01657, PF07983